Reaction: Protorifamycin I = Proansamycin X
Not balanced or not checked.
Compounds:
- Protorifamycin I (MNXM740107; chebi:32068), C35H45NO10, charge 0, SMILES CC1=C(O)C2=C3C(=O)C=C(NC(=O)/C(C)=C\C=C\[C@H](C)[C@H](O)[C@@H](C)[C@@H](O)[C@@H](C)[C@H](O)[C@H](C)[C@@H](O)[C@@H](CO)/C=C(\C)C2=O)C(=O)C3=C1
- Proansamycin X (MNXM740235; keggC:C12176), C35H47NO10, charge 0, SMILES C/C1=C/C=C/[C@H](C)[C@H](O)[C@@H](C)[C@@H](O)[C@@H](C)[C@H](O)[C@H](C)[C@@H](O)[C@@H](C)/C=C(\C)C(=O)C2=C(O)C(C)C(O)C3=C2C(=O)C=C(NC1=O)C3=O

The same reaction in each source database:
- KEGG: Proansamycin X <=> Protorifamycin I
- ModelSEED: Proansamycin X = 3 H+ + Protorifamycin I

Names: R06597

Source identifiers: KEGG R06597, ModelSEED rxn04449
MetaNetX MNXR151875
